an inositol-1-phosphodihydroceramide + GDP-alpha-D-mannose = a mannosylinositol-1-phosphoceramide + GDP + H(+)
Rhea reaction RHEA:55600

Left side:
- an inositol-1-phosphodihydroceramide [inositol-1-phosphodihydroceramide(1−)]: CHEBI:139052; formula C11H19NO11PR2, charge -1; SMILES *C[C@@H](O)[C@H](COP(=O)([O-])O[C@@H]1[C@H](O)[C@H](O)[C@@H](O)[C@H](O)[C@H]1O)NC(*)=O
- GDP-alpha-D-mannose [GDP-α-D-mannose(2−)]: CHEBI:57527; formula C16H23N5O16P2, charge -2; SMILES Nc1nc2c(ncn2[C@@H]2O[C@H](COP(=O)([O-])OP(=O)([O-])O[C@H]3O[C@H](CO)[C@@H](O)[C@H](O)[C@@H]3O)[C@@H](O)[C@H]2O)c(=O)[nH]1
Right side:
- a mannosylinositol-1-phosphoceramide [mannosylinositol-1-phosphodihydroceramide(1−)]: CHEBI:139065; formula C17H29NO16PR2, charge -1; SMILES *C[C@@H](O)[C@H](COP(=O)([O-])O[C@@H]1[C@H](O)[C@H](O)[C@@H](O)[C@H](O)[C@H]1OC1O[C@H](CO)[C@@H](O)[C@H](O)[C@@H]1O)NC(*)=O
- GDP [GDP(3−)]: CHEBI:58189; formula C10H12N5O11P2, charge -3; SMILES Nc1nc2c(ncn2[C@@H]2O[C@H](COP(=O)([O-])OP(=O)([O-])[O-])[C@@H](O)[C@H]2O)c(=O)[nH]1
- H(+) [hydron]: CHEBI:15378; formula H, charge 1; SMILES [H+]
Reaction SMILES (left to right): *C[C@@H](O)[C@H](COP(=O)([O-])O[C@@H]1[C@H](O)[C@H](O)[C@@H](O)[C@H](O)[C@H]1O)NC(*)=O.NC1=NC2=C(N=CN2[C@@H]2O[C@H](COP(=O)([O-])OP(=O)([O-])O[C@H]3O[C@H](CO)[C@@H](O)[C@H](O)[C@@H]3O)[C@@H](O)[C@H]2O)C(=O)N1>>*C[C@@H](O)[C@H](COP(=O)([O-])O[C@@H]1[C@H](O)[C@H](O)[C@@H](O)[C@H](O)[C@H]1OC1O[C@H](CO)[C@@H](O)[C@H](O)[C@@H]1O)NC(*)=O.NC1=NC2=C(N=CN2[C@@H]2O[C@H](COP(=O)([O-])OP(=O)([O-])[O-])[C@@H](O)[C@H]2O)C(=O)N1.[H+]
Status: approved, chemically balanced.
Specific form of: an inositol-1-phosphoceramide + GDP-alpha-D-mannose = a mannosylinositol-1-phospho-N-acyl-sphingoid base + GDP + H(+) (RHEA:55952)
General form of 1 reaction(s):
- an inositol-1-phosphodihydroceramide + GDP-alpha-D-mannose = an alpha-D-mannosylinositol-1-phosphodihydroceramide + GDP + H(+) (RHEA:66300)

Literature: PMID:12954640
